2,6-dinitrotoluene
Colinus virginianus, Comparative Toxicogenomics Database, MeSH C023514

2,6-dinitrotoluene results in increased expression of mRNA:
- ABCB4, ABRAXAS1, ADAL, ADD3, AGMAT, AGR2, AIFM2, AKR1B10, AKTIP, ALCAM, ALKBH3, ANKRA2, ANKRD26, ANKS6, ANXA1, ANXA13, ANXA2, ANXA5, APPBP2, AREG, ASF1, ASH1L, ASNSD1, ATG4B, ATP12A, ATP6V0D2, ATP6V1G3, B3GALNT1, BACE2, BCL6, BID, BMAL1, BMP2, BST1, BZW2, CASP6, CASP8, CCDC18, CCDC90B, CCN3, CCN4, CCNB2, CCNG1, CD9, CDH11, CDH17, CENPC1, CENPV, CEP57, CERT1, CFAP36, CHMP2B, CHST10, CIR, CKB, CNGA3, CNIH4, COL26A1, COL6A2, COMMD7, CPOX, CRMP1, CSRP2, CTNNA2, CTNNB1, CTPS2, CUTC, CYLD, CYP3A4, CYP7A1, DCAF4, DCK, DDX47, DKK3, DNA2, DNAJC24, DRC3, DRC4, DYDC1, DYNC2I1, EDARADD, EED, EFHD1, EHD3, EIF2B2, EIF2B3, EIF4E2, EIF6, EIPR1, ELMOD1, ENO2, EPB41L4A, EPS15, ETAA1, FABP3, FAM3B, FAT1, FGF2, FGFR2, FGFR3, FIGNL1, FMN1, FNTA, FSIP1, FTL, FZD3, GCLM, GEMIN2, GEMIN6, GHRHR, GJB6, GLRX, GNAI1, GPR137B, GRM5, GSN, GSTA, GUCY1A1, GUCY1B1, HAAO, HACD2, HAPLN1, HARS2, HDDC2, HEBP1, HIPK2, HKDC1, HMMR, IARS1, ICA1, IFT22, IL10RB, IL20RA, ITGA8, JAG1, JUN, KATNA1, KCTD9, KIF5B, LAMC1, LAMP5, LARP7, LCMT1, LDHA, LGALS1, LGALS3, LIPT1, LPAR6, LSM5, LSM8 (PMID 20406850)
- LSP1, LYRM1, MAD2L2, MAEA, MAGOH, MAP1B, MARCHF8, MBOAT2, MCUB, MED17, MED31, METTL6, METTL7A, MINPP1, MMP2, MMP23B, MPHOSPH6, MRPL3, MRPS25, MRPS9, MSL3, MTA3, MTMR2, MUSTN1, N6AMT1, NAAA, NCS1, NEFL, NEK7, NELL2, NETO2, NFE2L2, NR2C1, NRP1, NRSN1, NSD2, NSMCE2, NT5C1B, NT5C3A, NUP37, NUP93, NUTF2, ODC1, PDCL3, PDGFD, PDK1, PKP4, PLIN2, PLRG1, PLXNB2, PMM2, PMPCA, POF1B, POLK, POLR2B, PPHLN1, PPL, PPP1R7, PRKAB2, PRMT7, PRSS2, PTGFR, PTGS2, PTK2, PXDN, RABL3, RECQL, RIF1, RNF4, RNH1, RRAS2, RTN1, S100A11, SACS, SCD, SDAD1, SEMA3C, SERPINA10, SESTD1, SFRP2, SGMS1, SH3BGRL, SH3GLB1, SH3YL1, SIPA1L2, SIRT6, SLC22A4, SLC28A2, SLC35A1, SLC35A3, SLC5A1, SLC5A11, SMARCA2, SMN1, SNCA, SNX5, SPTAN1, SRFBP1, ST3GAL6, STOM, SUCLG2, SURF2, SYT8, TAF12, TAX1BP3, TBC1D1, TBC1D8, TEC, TEKT1, TERF2IP, THAP5, THYN1, TINAG, TIPIN, TMC7, TNFAIP6, TNNI2, TPD52L1, TPRA1, TPTE, TRIM2, TRMT5, TSHZ2, TSKU, TSPAN1, TSPAN8, TUBB6, TWF1, TWF2, UACA, UBA3, UBE3C, UNC5C, USP24, USP46, UTP6, VDAC3, WDR75, WLS, ZMYM2, ZNF277, ZNF451 (PMID 20406850)
- HBA1, HSP90AA1, STX7 (PMID 19417177)

2,6-dinitrotoluene results in decreased expression of mRNA:
- AADAC, ACACA, ACAD11, ACLY, ACSL1, ANK3, ANO1, APOB, ARHGEF10, ASB14, ASPM, BAIAP2L1, BANP, BCKDHB, BDH1, BLOC1S2, BMPER, C1QBP, C7, CALD1, CDC16, CHRM2, CHRNB3, CLK4, CNKSR3, CNTNAP5, COBLL1, COL11A1, CRY1, CSTB, CYP2C23A, DAZL, DCTD, DHX37, DLG1, DNAJC12, DNER, DPYD, EAF2, EDNRA, EGFL6, EIF2AK4, EIF5, EPAS1, EPHA5, ETFA, F5, FAIM2, FAM20A, FASN, FBLN1, FBN2, FGB, FGG, FKBP5, FLCN, FTCD, FUBP1, FZD4, GAB1, GATM, GEM, GHR, GLS, GLUL, GOT1, GPHN, GPLD1, GPR158, HAL, HECTD1, HERC1, HK1, HMGCL, HMGCR, HMGCS1, HNMT, HSP90AB1, HSPA2, IL16, ITCH, ITGA1, ITPR1, JARID2, JMJD1C, KCNIP4, KMT2C, LMAN1, LMO7, LPIN2, MAP2, MASP2, MAT1A, MCEE, MCL1, MCM2, MDH1, MDN1, MED13, MID1, MKKS, MYT1L, NCALD, NCAM1, NDRG1, NDST1, NDUFS1, NEDD9, NF1, NFASC, NKIRAS1, NR0B1, NR1D2, NR3C2, NRXN1, NT5C2, NTRK3, NUB1, OLFM1, OSBPL6, OSGIN1, P4HA1, PAH, PANK1, PCBP2, PCF11, PCK1, PDGFRA, PDLIM5, PER2, PLAGL1, PLG, PNRC1, PPARG, PPARGC1A, PPP2R2C, PRPS2, RFESD, ROCK1, RYR3, SEC24A, SEC24D, SEC63, SEMA6D, SERPINI1, SFTPA1, SGK2, SKI, SLC12A4, SLC16A12 (PMID 20406850)
- SLC30A6, SLC35E2B, SLC7A2, SLIT2, SMARCA5, SOD3, SPDL1, ST6GAL1, SULT1C3, SUZ12, SYNE1, TBC1D15, TENM2, TFB2M, THSD7A, TLL1, TLR5, TMOD1, TMTC1, TNRC6A, TNS1, TREM2, TTC7B, TUT4, TXNRD3, UBXN7, UGDH, ULK2, UPB1, VPS13D, WDFY3, XDH, ZBTB41, ZFHX3, ZNF367, ZNF385B (PMID 20406850)
- COPG1, EEF1A1, NEBL, OAZ1 (PMID 19417177)

2,6-dinitrotoluene affects the expression of mRNA:
- ALB, DLK1, FILIP1, GALNTL6, MGP, UROS (PMID 20406850)
